4-carboxyphenylglycine
Rattus norvegicus, Comparative Toxicogenomics Database, MeSH C079693

Effects on cell and tissue processes:
- 4-carboxyphenylglycine inhibits the reaction [Yi-Gan San inhibits the reaction [Glutamic Acid results in increased cell death]], in PC12 Cells (PMID 25551766)
